Ortholog: guanylate cyclase
KEGG ortholog K29022
Symbol: GC1
EC: 4.6.1.2

Reactions catalysed
GTP <=> 3',5'-Cyclic GMP + Diphosphate (R00434)

Pathways
Purine metabolism (map00230)
Metabolic pathways (map01100)

Genes in model organisms
Arabidopsis thaliana (thale cress): GC1
Oryza sativa japonica (Japanese rice): 4338971
